Scavenging by Class A Receptors

Organism: Homo sapiens
Source: Reactome R-HSA-3000480; GO: receptor-mediated endocytosis (GO:0006898)

Class A scavenger receptors contain an intracellular domain, a transmembrane region, a coiled-coil domain, a collagenous domain, and the SR cysteine-rich domain (reviewed in Areschoug and Gordon 2009, Bowdish and Gordon 2009). The coiled coil domains interact to form trimers. The collagenous domain (Rohrer et al. 1990, Acton et al. 1993) and/or the SR cysteine-rich domain (Brannstrom et al. 2002) bind ligands and determine the specificity of the receptor.
PMID: 11820786, 19120472, 8429029, 19388903, 2300208

Part of: Binding and Uptake of Ligands by Scavenger Receptors

Steps, following the curated links (steps without a link are placed after those that make their inputs):

1. SCARA5 binds ligands
Equation: Ligands of SCARA5 [extracellular region] + SCARA5 trimer [plasma membrane] => SCARA5:Ligand [plasma membrane]
SCARA5 binds double-stranded RNA (DeWitte-Orr et al. 2010). As inferred from mouse SCARA5 also binds lipopolysaccharide and ferritin. SCARA5 is expressed on epithelial cells.
Where:
  Ligands of SCARA5 = any of Double-stranded RNA, LPS, Ferritin
  LPS = lipopolysaccharide
  Ferritin = complex of 24 Ferritin Complex Chains, Fe3+
  Ferritin Complex Chains = any of FTH1, FTL
  SCARA5 trimer = complex of 3 SCARA5
  SCARA5:Ligand = complex of SCARA5 trimer, Ligands of SCARA5
PMID: 20360967
Followed by: step 2

2. SCARA5:ligand is endocytosed
Equation: SCARA5:Ligand [plasma membrane] => SCARA5:Ligand [endocytic vesicle membrane]
As inferred from mouse, the SCARA5:ligand complex is endocytosed.

3. COLEC12 (SCARA4) binds ligands
Equation: COLEC12 trimer [plasma membrane] + Ligands of COLEC12 [extracellular region] => COLEC12:Ligand [plasma membrane]
COLEC12 (SCARA4) binds beta-glucan (Jang et al. 2009), N-acetylgalactosamine (Yoshida et al. 2003), oxidized LDL (Ohtani et al. 2001), and double-stranded RNA (DeWitte-Orr et al. 2010). COLEC12 is expressed on endothelial cells
Where:
  COLEC12 trimer = complex of 3 COLEC12
  Ligands of COLEC12 = any of zymosan, GalNAc, oxidized LDL, Double-stranded RNA
  zymosan = (1->3)-beta-D-glucan
  GalNAc = N-acetyl-D-galactosamine
  oxidized LDL = complex of 1500 CHEST, hydroxy fatty acid, lysoPC, oxidized apoB-100, 7-ketocholesterol, 690 PL, 170 TAGs, hydroperoxy fatty acid, 670 CHOL
  CHEST = cholesteryl ester
  lysoPC = lysophosphatidylcholine
  oxidized apoB-100: with L-tyrosine residue at 2665, L-tyrosine residue at 2845, L-tyrosine residue at 4019, L-tyrosine residue at 4531, L-tyrosine residue at 680, L-tyrosine residue at 883, N'-formyl-L-kynurenine at 583, Oxohistidine (from histidine) at 2507, Oxohistidine (from histidine) at 4529, Oxohistidine (from histidine) at 596, dihydroxyphenylalanine (Phe) at 1020, dihydroxyphenylalanine (Phe) at 144, dihydroxyphenylalanine (Phe) at 276, dihydroxyphenylalanine (Phe) at 3295, dihydroxyphenylalanine (Phe) at 3923, dihydroxyphenylalanine (Phe) at 3926, 2 x dihydroxyphenylalanine (Phe) at 4380, dihydroxyphenylalanine (Phe) at 4451, dihydroxyphenylalanine (Phe) at 56, glutamyl semialdehyde (Pro) at 1007, glutamyl semialdehyde (Pro) at 145, glutamyl semialdehyde (Pro) at 2620, glutamyl semialdehyde (Pro) at 2659, glutamyl semialdehyde (Pro) at 3262, glutamyl semialdehyde (Pro) at 3293, glutamyl semialdehyde (Pro) at 3310, glutamyl semialdehyde (Pro) at 3593, glutamyl semialdehyde (Pro) at 65, glutamyl semialdehyde (Pro) at 663, modified L-lysine residue at 2195, modified L-lysine residue at 2208
  PL = phospholipid
  TAGs = triglyceride
  CHOL = cholesterol
  COLEC12:Ligand = complex of COLEC12 trimer, Ligands of COLEC12
PMID: 11564734, 12761161, 19073604, 20360967
Followed by: step 4

4. COLEC12:ligand is endocytosed
Equation: COLEC12:Ligand [plasma membrane] => COLEC12:Ligand [endocytic vesicle membrane]
COLEC12 (CL-P1, SCARA4, SRCL, NSR2) bound to yeast or bacteria is phagocytosed (Jang et al. 2009, Ohtani et al. 2012). Endocytosis of other ligands bound to COLEC12 is inferred.
PMID: 22570530, 19073604

5. MARCO (SCARA2) binds ligands
Equation: Ligands of MARCO [extracellular region] + MARCO trimer [plasma membrane] => MARCO:Ligand [plasma membrane]
Unlike MSR1, MARCO uses the SRCR domain and more particularly the arginine-rich region within this domain for binding. (Brannstrom et al. 2002). MARCO binds lipopolysaccharide and lipoteichoic acid, both found on the surfaces of bacteria (Elomaa et al. 1998, Elshourbagy et al. 2000). MARCO binds and phagocytoses Streptococcus pneumoniae (mouse, Dorrington et al. 2013), Escherichia coli and Staphylococcus aureus (Elshourbagy, Li et al. 2000), Neisseria meningitidis (Mukhopadhyay et al. 2006), Clostridium sordellii (Thelen et al. 2010). MARCO binds proinflammatory oxidized lipids (mouse, Dahl et al. 2007). MARCO binds CpG oligonucleotide sequences (CpG-ODN) in microbial DNA (mouse, Jozefowski et al. 2006), uteroglobin-related protein 1 (Bin et al. 2003), unopsonized particles (TiO2, Fe2O3, and latex beads) (Palecanda et al. 1999) and silica particles (Hamilton et al. 2006). MARCO is most strongly expressed on subgroups of macrophages and can also be detected on splenic dendritic cells.
Where:
  Ligands of MARCO = any of LPS, LTA, SCGB3A2, Fe2O3 nanoparticle, SiO2 nanoparticle, TiO2 nanoparticle, Unmethylated CpG DNA, cholesterol beta-epoxide
  LTA = lipoteichoic acid
  Fe2O3 nanoparticle = hematite nanoparticle
  SiO2 nanoparticle = silicon dioxide nanoparticle
  TiO2 nanoparticle = titanium dioxide nanoparticle
  MARCO trimer = complex of 3 6xHC-MARCO
  6xHC-MARCO: with L-cystine (cross-link) at 447, L-cystine (cross-link) at 460, L-cystine (cross-link) at 488
  MARCO:Ligand = complex of Ligands of MARCO, MARCO trimer
PMID: 11820786, 16984918, 23197261, 10224290, 20810988, 17332894, 10651831, 16525990, 16882874, 12847263, 9468508
Followed by: step 6

6. MARCO:ligand is endocytosed
Equation: MARCO:Ligand [plasma membrane] => MARCO:Ligand [endocytic vesicle membrane]
The MARCO:ligand complex is endocytosed (Arredouani et al. 2005, Thelen et al. 2010). In cases where the ligand is part of a bacterial cell the entire cell is phagocytosed.
PMID: 16237101, 20810988

7. MSR1 (SCARA1, SR-A) binds ligands
Equation: SR-AI trimer [plasma membrane] + Ligands of MSR1 [extracellular region] => MSR1:Ligand [plasma membrane]
MSR1 (SCARA1, SR-A) binds oxidized and acetylated low density lipid (LDL) particles ((Brown et al. 1980), Haberland et al 1984, Gough et al. 1998, Yang et al. 2011), apolipoproteins A-I and E (human and mouse, Neyen et al. 2009), lysophosphatidylcholine from apoptotic cells (mouse, Sakai et al. 1996), phosphatidylinositol and phosphatidylserine (mouse, Nishikawa et al. 1990). MSR1 binds activated B-lymphocytes (human, Yokota et al. 1998), calreticulin and gp96 (mouse, Berwin et al. 2003). MSR1 binds bacterial products (E.coli, Neisseria meningitides, Staphylococcus aureus) (mouse, Peiser et al. 2006), Lipopolysaccharide (LPS) (mouse and bovine, Hampton et al. 1991), Lipoteichoic acid (LTA) and Gram-positive bacteria (bovine, Dunne et al. 1994), Adenovirus 5 (Haisma et al. 2009). MSR1 binds polysaccharides (carrageenan, dextran sulphate, fucoidan) (Brown et al. 1980, Krieger et al. 1992), extracellular matrix proteoglycans, biglycan and decorin (mouse, Santiago-Garcia et al. 2003). MSR1 binds extracellular matrix molecules, including denatured type I and III collagen, as well as glycated collagen IV (human and mouse and bovine, el Khoury et al. 1994, Gowen et al. 2000, Gowen et al. 2001), beta-amyloid fibrils (human and mouse, El Khoury et al. 1996), maleyl-BSA and advanced glycation end-product modified (AGE)-BSA (bovine, Brown et al. 1980, Araki et al. 1995). MSR1 binds polynucleotides (polyI, polyG) (bovine, Brown et al. 1980, Pearson et al. 1993, Mielewczyk et al. 1996), double-stranded RNA (Limmon et al. 2008, DeWitte-Orr et al. 2010). MSR1 interacts with the modified apoB-100 component of LDL (Parthasarathy et al. 1987) and with the lipid part of LDL (Terpstra et al. 1998). MSR1 is expressed most strongly on macrophages and can also be detected on endothelial cells and smooth muscle cells.
Where:
  SR-AI trimer = complex of 3 6xHC-MSR1
  6xHC-MSR1: with L-cystine (cross-link) at 375, L-cystine (cross-link) at 388, L-cystine (cross-link) at 419
  Ligands of MSR1 = any of acetylated LDL, oxidized LDL, Double-stranded RNA, LPS, LTA, AGE adducts:Peptide, APOA1(25-267), apoE, lysoPC, PS, PI, CALR, HSP90B1, carrageenan, dextran sulfate, poly(G), poly(I)
  acetylated LDL = complex of 1500 CHEST, 690 PL, AcK-APOB, 170 TAGs, 670 CHOL
  AcK-APOB: with N6-acetyl-L-lysine
  AGE adducts:Peptide = complex of Peptide, AGE adducts
  AGE adducts = any of NECML, N(6)-(1-carboxyethyl)-L-lysine
  NECML = N(6)-carboxymethyl-L-lysine
  PS = 3-sn-phosphatidyl-L-serine
  PI = 1-phosphatidyl-1D-myo-inositol(1-)
  MSR1:Ligand = complex of SR-AI trimer, Ligands of MSR1
PMID: 8127896, 19911804, 10686426, 19227971, 21782039, 8751442, 14609958, 6255257, 9465098, 9225214, 9548586, 1852209, 8784195, 12488451, 3467373, 7607209, 16926412, 6088540, 2318890, 1339697, 17709607, 9511720, 8429030, 20360967
Followed by: step 8

8. MSR1:ligand (SCARA1:ligand, SR-A:ligand) is endocytosed
Equation: MSR1:Ligand [plasma membrane] => MSR1:Ligand [endocytic vesicle membrane]
The MSR1:ligand complex (SCARA1:ligand, SR-A:ligand) is endocytosed (Matsumoto et al. 1990, Gough et al. 1998, Peiser et al. 2000, Aguilar-Gaytan and Mas-Oliva 2003, Wang and Chandawarkar 2010, Orr et al. 2011). In the cases in which the ligands are located on bacteria or yeast cells the entire cell is phagocytosed (Aguilar-Gaytan and Mas-Oliva 2003, Wang and Chandawarkar 2010). Uptake of modified LDL by macrophages via MSR1 appears to contribute to foam cell formation during atherosclerosis (Matsumoto et al. 1990).
PMID: 9548586, 2251254, 20888598, 12763022, 20849212, 10722588

9. MSR1 (SCARA1) binds collagen
Equation: SR-AI trimer [plasma membrane] + Denatured Collagen I,III, Collagen IV [extracellular region] => MSR1:Collagen I,III,IV [extracellular region]
As inferred from mouse, MSR1 (SCARA1) binds denatured collagen I, denatured collagen III, and nondenatured or glycated collagen IV.
Where:
  Denatured Collagen I,III, Collagen IV = any of Tropocollagen type I, Tropocollagen type III, Tropocollagen type IV alpha-1X3, 2xCOL4A1(173-1669):COL4A2(184-1712)
  Tropocollagen type I = complex of 2 Collagen alpha-1(I) chains, Collagen alpha-2(I) chains
  Collagen alpha-1(I) chains = any of 3x4Hyp-3Hyp-GalHyl-COL1A1, 3x4Hyp-3Hyp-5Hyl-COL1A1, 3x4Hyp-3Hyp-GlcGalHyl-COL1A1, 3x4Hyp-3Hyp-COL1A1, 3x4Hyp-GalHyl-COL1A1, 3x4Hyp-5Hyl-COL1A1, 3x4Hyp-GlcGalHyl-COL1A1, 3x4Hyp-COL1A1, GalHyl-COL1A1, 5Hyl-COL1A1, COL1A1, GlcGalHyl-COL1A1
  3x4Hyp-3Hyp-GalHyl-COL1A1: with 3 x (2S,4R)-4-hydroxyproline, (2S,3S)-3-hydroxyproline, O5-galactosyl-L-hydroxylysine
  3x4Hyp-3Hyp-5Hyl-COL1A1: with 3 x (2S,4R)-4-hydroxyproline, (2S,3S)-3-hydroxyproline, (2S,5R)-5-hydroxylysine
  3x4Hyp-3Hyp-GlcGalHyl-COL1A1: with 3 x (2S,4R)-4-hydroxyproline, (2S,3S)-3-hydroxyproline, O5-glucosylgalactosyl-L-hydroxylysine
  3x4Hyp-3Hyp-COL1A1: with 3 x (2S,4R)-4-hydroxyproline, (2S,3S)-3-hydroxyproline
  3x4Hyp-GalHyl-COL1A1: with 3 x (2S,4R)-4-hydroxyproline, O5-galactosyl-L-hydroxylysine
  3x4Hyp-5Hyl-COL1A1: with 3 x (2S,4R)-4-hydroxyproline, (2S,5R)-5-hydroxylysine
  3x4Hyp-GlcGalHyl-COL1A1: with 3 x (2S,4R)-4-hydroxyproline, O5-glucosylgalactosyl-L-hydroxylysine
  3x4Hyp-COL1A1: with 3 x (2S,4R)-4-hydroxyproline
  GalHyl-COL1A1: with O5-galactosyl-L-hydroxylysine
  5Hyl-COL1A1: with (2S,5R)-5-hydroxylysine
  GlcGalHyl-COL1A1: with O5-glucosylgalactosyl-L-hydroxylysine
  Collagen alpha-2(I) chains = any of 3x4Hyp-3Hyp-GalHyl-COL1A2, 3x4Hyp-3Hyp-5Hyl-COL1A2, 3x4Hyp-3Hyp-GlcGalHyl-COL1A2, 3x4Hyp-3Hyp-COL1A2, 3x4Hyp-GalHyl-COL1A2, 3x4Hyp-5Hyl-COL1A2, 3x4Hyp-GlcGalHyl-COL1A2, 3x4Hyp-COL1A2, GalHyl-COL1A2, 5Hyl-COL1A2, COL1A2, GlcGalHyl-COL1A2
  3x4Hyp-3Hyp-GalHyl-COL1A2: with 3 x (2S,4R)-4-hydroxyproline, (2S,3S)-3-hydroxyproline, O5-galactosyl-L-hydroxylysine
  3x4Hyp-3Hyp-5Hyl-COL1A2: with 3 x (2S,4R)-4-hydroxyproline, (2S,3S)-3-hydroxyproline, (2S,5R)-5-hydroxylysine
  3x4Hyp-3Hyp-GlcGalHyl-COL1A2: with 3 x (2S,4R)-4-hydroxyproline, (2S,3S)-3-hydroxyproline, O5-glucosylgalactosyl-L-hydroxylysine
  3x4Hyp-3Hyp-COL1A2: with 3 x (2S,4R)-4-hydroxyproline, (2S,3S)-3-hydroxyproline
  3x4Hyp-GalHyl-COL1A2: with 3 x (2S,4R)-4-hydroxyproline, O5-galactosyl-L-hydroxylysine
  3x4Hyp-5Hyl-COL1A2: with 3 x (2S,4R)-4-hydroxyproline, (2S,5R)-5-hydroxylysine
  3x4Hyp-GlcGalHyl-COL1A2: with 3 x (2S,4R)-4-hydroxyproline, O5-glucosylgalactosyl-L-hydroxylysine
  3x4Hyp-COL1A2: with 3 x (2S,4R)-4-hydroxyproline
  GalHyl-COL1A2: with O5-galactosyl-L-hydroxylysine
  5Hyl-COL1A2: with (2S,5R)-5-hydroxylysine
  GlcGalHyl-COL1A2: with O5-glucosylgalactosyl-L-hydroxylysine
  Tropocollagen type III = complex of 3 Collagen alpha-1(III) chains
  Collagen alpha-1(III) chains = any of 3x4Hyp-3Hyp-GalHyl-COL3A1, 3x4Hyp-3Hyp-5Hyl-COL3A1, 3x4Hyp-3Hyp-GlcGalHyl-COL3A1, 3x4Hyp-3Hyp-COL3A1, 3x4Hyp-GalHyl-COL3A1, 3x4Hyp-5Hyl-COL3A1, 3x4Hyp-GlcGalHyl-COL3A1, 3x4Hyp-COL3A1, GalHyl-COL3A1, 5Hyl-COL3A1, GlcGalHyl-COL3A1(154-1241), COL3A1
  3x4Hyp-3Hyp-GalHyl-COL3A1: with 3 x (2S,4R)-4-hydroxyproline, (2S,3S)-3-hydroxyproline, O5-galactosyl-L-hydroxylysine
  3x4Hyp-3Hyp-5Hyl-COL3A1: with 3 x (2S,4R)-4-hydroxyproline, (2S,3S)-3-hydroxyproline, (2S,5R)-5-hydroxylysine
  3x4Hyp-3Hyp-GlcGalHyl-COL3A1: with 3 x (2S,4R)-4-hydroxyproline, (2S,3S)-3-hydroxyproline, O5-glucosylgalactosyl-L-hydroxylysine
  3x4Hyp-3Hyp-COL3A1: with 3 x (2S,4R)-4-hydroxyproline, (2S,3S)-3-hydroxyproline
  3x4Hyp-GalHyl-COL3A1: with 3 x (2S,4R)-4-hydroxyproline, O5-galactosyl-L-hydroxylysine
  3x4Hyp-5Hyl-COL3A1: with 3 x (2S,4R)-4-hydroxyproline, (2S,5R)-5-hydroxylysine
  3x4Hyp-GlcGalHyl-COL3A1: with 3 x (2S,4R)-4-hydroxyproline, O5-glucosylgalactosyl-L-hydroxylysine
  3x4Hyp-COL3A1: with 3 x (2S,4R)-4-hydroxyproline
  GalHyl-COL3A1: with O5-galactosyl-L-hydroxylysine
  5Hyl-COL3A1: with (2S,5R)-5-hydroxylysine
  GlcGalHyl-COL3A1(154-1241): with O5-glucosylgalactosyl-L-hydroxylysine
  Tropocollagen type IV alpha-1X3 = complex of 3 COL4A1(173-1669)
  2xCOL4A1(173-1669):COL4A2(184-1712) = complex of COL4A2(184-1712), 2 COL4A1(173-1669)
  MSR1:Collagen I,III,IV = complex of SR-AI trimer, Denatured Collagen I,III, Collagen IV

10. COLEC11 binds ligands
Equation: Ligands of COLEC11 + COLEC11:MASP1 => COLEC11:Ligand
Takes place in: extracellular region
COLEC11 (CL-K1) binds D-mannose, L-fucose, N-acetylglucosamine, DNA, lipopolysaccharide (LPS), and lipoteichoic acid (LTA) (Keshi et al. 2006, Hansen et al. 2010).
Where:
  Ligands of COLEC11 = any of Man, GlcNAc, L-fucose, DNA, LPS, LTA
  Man = D-mannopyranose
  GlcNAc = aldehydo-N-acetyl-D-glucosamine
  L-fucose = L-fucopyranose
  COLEC11:MASP1 = complex of MASP1(20-699), COLEC11 Oligomer
  COLEC11 Oligomer = complex of 2 COLEC11 Trimer
  COLEC11 Trimer = complex of 3 COLEC11
  COLEC11:Ligand = complex of Ligands of COLEC11, COLEC11:MASP1
PMID: 17179669, 20956340

Participating genes (19): APOA1, APOB, APOE, CALR, COL1A1, COL1A2, COL3A1, COL4A1, COL4A2, COLEC11, COLEC12, FTH1, FTL, HSP90B1, MARCO, MASP1, MSR1, SCARA5, SCGB3A2